GCC1 (GRIP and coiled-coil domain containing 1)
Signalling relations curated in SPIKE. Organism: Homo sapiens.

- Upstream: ATM regulates (effect not stated) GCC1 by phosphorylation. Shelly
- Interacts with: TRIM29 (IP) [PMID 16189514, 16713569]; KPNA6 (IP) [PMID 16713569]; CPSF7 (IP) [PMID 16189514, 16713569]; NINL (Y2H) [PMID 16189514]; SF3B4 (IP) [PMID 16713569]; KIAA1217 (IP) [PMID 16189514, 16713569]; USHBP1 (IP) [PMID 16713569]; FBF1 (Y2H) [PMID 16189514]; ATN1 (IP) [PMID 16713569]; AMOTL2 (IP) [PMID 16713569]; CCDC85B (Y2H) [PMID 16189514]; COIL (IP) [PMID 16713569]; RAB6A (IP) [PMID 16713569]; PARD6B (IP) [PMID 16713569]; PEX5 (IP) [PMID 16713569]